Organism: Mus musculus
Source: miRTarBase
Content: experimentally tested microRNA to target interactions; genes are those of the organism named

Weak evidence from HITS-CLIP聽, PMID 24038734 (1):
- Rab1a (RAB1A, member RAS oncogene family)

microRNA: hsa-miR-5011-3p
